Organism: Homo sapiens
Location: Cell membrane; Multi-pass membrane protein
General function: Involved in G-protein coupled receptor protein signaling pathway
Specific function: This is one of the several different receptors for 5- hydroxytryptamine (serotonin), a biogenic hormone that functions as a neurotransmitter, a hormone, and a mitogen. This receptor mediates its action by association with G proteins that activate a phosphatidylinositol-calcium second messenger system
Domains: 7tm_1 (PF00001)

## Associated metabolites
Calcium; Sumatriptan; Quetiapine; Serotonin; N-Desmethyleletriptan (PMID 17139284, 17016423); Methysergide (PMID 8743744); Cabergoline (PMID 18691132, 10641988, 20426763, 18992242, 19570945); Ropinirole (PMID 18691132); Dihydroergotamine (PMID 11752352, 12970106); Pramipexole (PMID 18691132, 10641988); Triflupromazine (PMID 17139284, 17016423, 497523, 11752352); Lisuride (PMID 18691132); Apomorphine (PMID 18691132); Minaprine (PMID 17139284, 17016423, 1361012, 2975224, 11752352); Doxepin (PMID 7855217, 309138); Pergolide (PMID 18703043, 18691132, 10641988); Bromocriptine (PMID 18703043, 18691132, 10641988); Chlorprothixene (PMID 17139284, 17016423); Clomipramine (PMID 9862411, 14501155, 1296670)

## Gene Ontology
Component: cell part; integral to membrane; intrinsic to membrane; membrane part
Process: g-protein coupled receptor protein signaling pathway; signaling; signaling pathway; cell surface receptor linked signaling pathway

## References
PMID 14702039, PMID 15815621, PMID 15489334, PMID 11150294, PMID 8143856, PMID 7926008, PMID 8078486, PMID 10722792

Protein: 5-hydroxytryptamine receptor 2B (gene HTR2B, UniProt P41595, HMDBP02382, locus 2q36.3-q37.1); also called 5-HT-2B, 5-HT2B, Serotonin receptor 2B